Camptothecin (part 3 of 3)
Homo sapiens, Comparative Toxicogenomics Database, MeSH D002166

- veliparib affects the reaction [XRCC1 protein affects the reaction [Camptothecin results in increased cell death]], in HeLa Cells (PMID 35778544)
- [veliparib co-treated with Camptothecin] results in increased cell death, in HeLa Cells (PMID 35778544)
- XRCC1 protein affects the reaction [Camptothecin results in increased cell death], in HeLa Cells (PMID 35778544)
- 4-(4-((5-(4,5-dimethyl-2-nitrophenyl)-2-furanyl)methylene)-4,5-dihydro-3-methyl-5-oxo-1H-pyrazol-1-yl)benzoic acid promotes the reaction [Camptothecin results in decreased cell population proliferation], in Bone and Bones, Cell Line, Tumor (PMID 26170237)
- 6-chloro-2,3,4,9-tetrahydro-1H-carbazole-1-carboxamide promotes the reaction [Camptothecin results in decreased cell population proliferation], in Keratinocytes, Cells, Cultured (PMID 24726431)
- Bungarotoxins inhibits the reaction [Nicotine inhibits the reaction [Camptothecin results in decreased cell population proliferation]], in Caco-2 Cells (PMID 24095863)
- Bungarotoxins inhibits the reaction [Nicotine inhibits the reaction [Camptothecin results in decreased cell population proliferation]], in Colon, Cell Line (PMID 24095863)
- Camptothecin results in decreased cell population proliferation, in Caco-2 Cells (PMID 24095863)
- Camptothecin results in decreased cell population proliferation, in Colon, Cell Line, Tumor (PMID 24095863)
- Camptothecin results in decreased cell population proliferation, in HCT116 Cells (PMID 21710981)
- Camptothecin results in decreased cell population proliferation, in MCF-7 Cells (PMID 21710981, 22560901)
- Camptothecin results in decreased cell population proliferation, in Lung, Cell Line, Tumor (PMID 21710981, 24549232)
- Camptothecin results in decreased cell population proliferation, in Central Nervous System, Cell Line, Tumor (PMID 21710981)
- Camptothecin results in decreased cell population proliferation, in Skin, Cell Line, Tumor (PMID 21710981)
- Camptothecin results in decreased cell population proliferation, in Ovary, Cell Line, Tumor (PMID 21710981)
- Camptothecin results in decreased cell population proliferation, in Kidney, Cell Line, Tumor (PMID 21710981)
- Camptothecin results in decreased cell population proliferation, in Prostate, Cell Line, Tumor (PMID 21710981)
- Camptothecin results in decreased cell population proliferation, in Keratinocytes, Cells, Cultured (PMID 24726431)
- Camptothecin results in decreased cell population proliferation, in Keratinocytes, Cell Line (PMID 24726431)
- Camptothecin results in decreased cell population proliferation, in Bone and Bones, Cell Line, Tumor (PMID 26170237)
- Camptothecin results in decreased cell population proliferation, in Lymphocytes, Cell Line, Tumor (PMID 32277947)
- Nicotine inhibits the reaction [Camptothecin results in decreased cell population proliferation], in Caco-2 Cells (PMID 24095863)
- Nicotine inhibits the reaction [Camptothecin results in decreased cell population proliferation], in Colon, Cell Line (PMID 24095863)
- Arsenic Trioxide affects the reaction [Camptothecin results in decreased cellular metabolic process], in Blood Cells, Cell Line, Tumor (PMID 37530740)
- Camptothecin results in decreased cellular metabolic process, in Prostate, Cell Line, Tumor (PMID 30851366)
- Camptothecin results in decreased cellular metabolic process, in Hepatocytes, Cells, Cultured (PMID 31066974)
- Camptothecin results in decreased cellular metabolic process, in Lymphocytes, Cell Line, Tumor (PMID 32277947)
- Camptothecin results in decreased cellular metabolic process, in MCF-7 Cells (PMID 30581319)
- Camptothecin results in decreased cellular metabolic process, in Trophoblasts, Cell Line, Tumor (PMID 36336211)
- Camptothecin results in decreased cellular metabolic process, in Lung, Cell Line, Tumor (PMID 36394428)
- Camptothecin results in decreased cellular metabolic process, in Blood Cells, Cell Line, Tumor (PMID 37530740)
- Diethylhexyl Phthalate inhibits the reaction [Camptothecin results in decreased cellular metabolic process], in Lung, Cell Line, Tumor (PMID 36394428)
- 3'-oxomethylisoeugenol affects the reaction [Camptothecin results in increased cellular response to DNA damage stimulus], in HT29 Cells (PMID 26542539)
- Camptothecin results in increased cellular response to DNA damage stimulus, in HT29 Cells (PMID 26542539)
- ATG5 mutant form affects the reaction [Camptothecin results in increased cellular senescence], in MCF-7 Cells (PMID 22927544)
- bafilomycin A affects the reaction [Camptothecin results in increased cellular senescence], in MCF-7 Cells (PMID 22927544)
- Camptothecin results in increased cellular senescence, in MCF-7 Cells (PMID 22927544)
- Chloroquine affects the reaction [Camptothecin results in increased cellular senescence], in MCF-7 Cells (PMID 22927544)
- Camptothecin inhibits the reaction [Cannabidiol results in increased cysteine-type endopeptidase activity], in Placenta, Trophoblasts, Cell Line, Transformed (PMID 34302491)
- Camptothecin results in increased cysteine-type endopeptidase activity involved in apoptotic process, in Trophoblasts, Cell Line, Tumor (PMID 36336211)
- Camptothecin results in increased DNA catabolic process, in HL-60 Cells (PMID 8383887)
- Camptothecin results in increased DNA catabolic process, endonucleolytic, in HeLa Cells (PMID 35778544)
- Camptothecin results in increased DNA catabolic process, endonucleolytic, in Lung, Cell Line, Tumor (PMID 36394428)
- Diethylhexyl Phthalate inhibits the reaction [Camptothecin results in increased DNA catabolic process, endonucleolytic], in Lung, Cell Line, Tumor (PMID 36394428)
- [PARP1 protein co-treated with XRCC1 protein] affects the reaction [Camptothecin results in increased DNA catabolic process, endonucleolytic], in HeLa Cells (PMID 35778544)
- XRCC1 protein affects the reaction [Camptothecin results in increased DNA catabolic process, endonucleolytic], in HeLa Cells (PMID 35778544)
- [Camptothecin results in increased protein-DNA complex assembly] which results in increased DNA topoisomerase binding, in HT29 Cells (PMID 34635930)
- [[Camptothecin results in increased protein-DNA complex assembly] which results in increased DNA topoisomerase binding] which results in decreased activity of TOP1 protein, in HT29 Cells (PMID 34635930)
- [Camptothecin results in increased negative regulation of mitotic cell cycle] which results in decreased G0 to G1 transition, in Jurkat Cells (PMID 31255635)
- [Camptothecin results in increased negative regulation of mitotic cell cycle] which results in increased G2/M transition of mitotic cell cycle, in Prostate, Cell Line, Tumor (PMID 30851366, 30885713)
- Camptothecin affects hydrogen peroxide metabolic process, in Trophoblasts, Cell Line, Tumor (PMID 36336211)
- [Camptothecin affects hydrogen peroxide metabolic process] which results in increased abundance of Hydrogen Peroxide, in Trophoblasts, Cell Line, Tumor (PMID 36336211)
- Camptothecin affects mitotic cell cycle process, in HeLa Cells (PMID 35778544)
- [Camptothecin affects mitotic cell cycle process] which results in increased mitotic G2 phase, in HeLa Cells (PMID 35778544)
- PARP1 protein affects the reaction [[Camptothecin affects mitotic cell cycle process] which results in increased mitotic G2 phase], in HeLa Cells (PMID 35778544)
- XRCC1 protein affects the reaction [[Camptothecin affects mitotic cell cycle process] which results in increased mitotic G2 phase], in HeLa Cells (PMID 35778544)
- [XRCC1 protein co-treated with PARP1 protein] affects the reaction [[Camptothecin affects mitotic cell cycle process] which results in increased mitotic G2 phase], in HeLa Cells (PMID 35778544)
- Camptothecin results in increased mitotic DNA damage checkpoint signaling, in HEK293 Cells (PMID 25772433)
- PPP2R5E protein inhibits the reaction [Camptothecin results in increased mitotic DNA damage checkpoint signaling], in HEK293 Cells (PMID 25772433)
- 3-amino-6-(4-(methylsulfonyl)phenyl)-N-phenylpyrazine-2-carboxamide inhibits the reaction [Camptothecin results in increased mitotic DNA replication checkpoint signaling], in HT29 Cells (PMID 25269479)
- Camptothecin results in increased mitotic DNA replication checkpoint signaling, in HT29 Cells (PMID 25269479)
- [Camptothecin results in increased negative regulation of mitotic cell cycle] which results in decreased mitotic G1 phase, in Prostate, Cell Line, Tumor (PMID 30885713)
- 3-amino-6-(4-(methylsulfonyl)phenyl)-N-phenylpyrazine-2-carboxamide inhibits the reaction [Camptothecin results in increased mitotic G2 DNA damage checkpoint signaling], in HT29 Cells (PMID 25269479)
- Camptothecin results in increased mitotic G2 DNA damage checkpoint signaling, in HT29 Cells (PMID 25269479)
- Camptothecin results in increased mitotic G2 DNA damage checkpoint signaling, in HeLa Cells (PMID 27694308)
- PARP1 protein inhibits the reaction [Camptothecin results in increased mitotic G2 DNA damage checkpoint signaling], in HeLa Cells (PMID 27694308)
- PARP1 protein mutant form promotes the reaction [Camptothecin results in increased mitotic G2 DNA damage checkpoint signaling], in HeLa Cells (PMID 27694308)
- [Camptothecin results in increased negative regulation of mitotic cell cycle] which affects mitotic S phase, in Prostate, Cell Line, Tumor (PMID 30885713)
- [Camptothecin results in increased negative regulation of mitotic cell cycle] which results in increased mitotic S phase, in Jurkat Cells (PMID 31255635)
- Camptothecin results in increased negative regulation of cell population proliferation, in Hep G2 Cells (PMID 29933105)
- Camptothecin results in increased negative regulation of cell population proliferation, in MCF-7 Cells (PMID 23376119, 30720231)
- Camptothecin results in increased negative regulation of cell population proliferation, in Mammary Glands, Human, Cell Line, Tumor (PMID 23376119)
- Camptothecin results in increased negative regulation of cell population proliferation, in Mouth Mucosa, Cell Line, Tumor (PMID 23376119)
- Camptothecin results in increased negative regulation of cell population proliferation, in HT29 Cells (PMID 34635930)
- Diethylhexyl Phthalate inhibits the reaction [Camptothecin results in increased negative regulation of cell population proliferation], in MCF-7 Cells (PMID 30720231)
- ESR1 promotes the reaction [Diethylhexyl Phthalate inhibits the reaction [Camptothecin results in increased negative regulation of cell population proliferation]], in MCF-7 Cells (PMID 30720231)
- N-(oxo-5,6-dihydrophenanthridin-2-yl)-N,N-dimethylacetamide hydrochloride promotes the reaction [Camptothecin results in increased negative regulation of cell population proliferation], in MCF-7 Cells (PMID 23376119)
- Camptothecin results in increased negative regulation of G2/M transition of mitotic cell cycle, in HT29 Cells (PMID 34635930)
- 3-methyladenine inhibits the reaction [Camptothecin results in increased negative regulation of mitotic cell cycle], in Prostate, Cell Line, Tumor (PMID 30885713)
- Aminacrine inhibits the reaction [Camptothecin results in increased negative regulation of mitotic cell cycle], in MCF-7 Cells (PMID 26928355)
- benzyloxycarbonyl-leucyl-glutamyl-histidyl-aspartic acid fluoromethyl ketone inhibits the reaction [Camptothecin results in increased negative regulation of mitotic cell cycle], in Prostate, Cell Line, Tumor (PMID 30885713)
- Camptothecin results in increased negative regulation of mitotic cell cycle, in Lung, Cell Line, Tumor (PMID 24549232)
- Camptothecin results in increased negative regulation of mitotic cell cycle, in MCF-7 Cells (PMID 26928355)
- Camptothecin results in increased negative regulation of mitotic cell cycle, in Jurkat Cells (PMID 31255635)
- Camptothecin results in increased negative regulation of mitotic cell cycle, in Prostate, Cell Line, Tumor (PMID 30851366, 30885713)
- CDK1 protein affects the reaction [Camptothecin results in increased negative regulation of mitotic cell cycle], in Prostate, Cell Line, Tumor (PMID 30885713)
- CDKN1A protein affects the reaction [Camptothecin results in increased negative regulation of mitotic cell cycle], in Prostate, Cell Line, Tumor (PMID 30885713)
- MAD2L1 protein affects the reaction [3-methyladenine inhibits the reaction [Camptothecin results in increased negative regulation of mitotic cell cycle]], in Prostate, Cell Line, Tumor (PMID 30885713)
- MAD2L1 protein affects the reaction [benzyloxycarbonyl-leucyl-glutamyl-histidyl-aspartic acid fluoromethyl ketone inhibits the reaction [Camptothecin results in increased negative regulation of mitotic cell cycle]], in Prostate, Cell Line, Tumor (PMID 30885713)
- MAD2L1 protein affects the reaction [Camptothecin results in increased negative regulation of mitotic cell cycle], in Prostate, Cell Line, Tumor (PMID 30885713)
- MAPK8 protein affects the reaction [Camptothecin results in increased negative regulation of mitotic cell cycle], in Prostate, Cell Line, Tumor (PMID 30885713)
- Propyl Gallate inhibits the reaction [Camptothecin results in increased negative regulation of mitotic cell cycle], in MCF-7 Cells (PMID 26928355)
- Aclarubicin inhibits the reaction [Camptothecin results in increased nucleic acid phosphodiester bond hydrolysis], in HL-60 Cells (PMID 11062742)
- Camptothecin results in increased nucleic acid phosphodiester bond hydrolysis (PMID 12171875)
- Camptothecin results in increased nucleic acid phosphodiester bond hydrolysis, in HT29 Cells (PMID 11062742)
- Camptothecin results in increased nucleic acid phosphodiester bond hydrolysis, in HL-60 Cells (PMID 11062742)
- Gemcitabine promotes the reaction [Camptothecin results in increased nucleic acid phosphodiester bond hydrolysis] (PMID 12171875)
- Camptothecin results in increased positive regulation of apoptotic DNA fragmentation, in Prostate, Cell Line, Tumor (PMID 25592883)
- Camptothecin results in increased positive regulation of apoptotic DNA fragmentation, in Trophoblasts, Cell Line, Tumor (PMID 26657896)
- Camptothecin results in increased positive regulation of apoptotic DNA fragmentation, in Trophoblasts, Cells, Cultured (PMID 26657896)
- Camptothecin results in increased positive regulation of apoptotic DNA fragmentation, in HL-60 Cells (PMID 9727944)
- 3-amino-6-(4-(methylsulfonyl)phenyl)-N-phenylpyrazine-2-carboxamide promotes the reaction [Camptothecin results in increased positive regulation of apoptotic process], in HT29 Cells (PMID 25269479)
- Camptothecin results in increased positive regulation of apoptotic process, in HT29 Cells (PMID 25269479)
- Camptothecin results in increased positive regulation of apoptotic process, in HeLa Cells (PMID 27694308)
- PARP1 inhibits the reaction [Camptothecin results in increased positive regulation of apoptotic process], in HeLa Cells (PMID 27694308)
- 3-amino-6-(4-(methylsulfonyl)phenyl)-N-phenylpyrazine-2-carboxamide promotes the reaction [Camptothecin results in increased positive regulation of cell death], in Mammary Glands, Human, Cell Line, Tumor (PMID 25269479)
- ATR mRNA inhibits the reaction [Camptothecin results in increased positive regulation of cell death], in Mammary Glands, Human, Cell Line, Tumor (PMID 25269479)
- Camptothecin results in increased positive regulation of cell death, in HEK293 Cells (PMID 25772433)
- Camptothecin results in increased positive regulation of cell death, in Hepatocytes, Cell Line, Tumor (PMID 25633564)
- Camptothecin results in increased positive regulation of cell death, in HCT116 Cells (PMID 25269479)
- Camptothecin results in increased positive regulation of cell death, in Mammary Glands, Human, Cell Line, Tumor (PMID 25269479)
- Camptothecin results in increased positive regulation of cell death, in Neural Stem Cells, Cell Line, Tumor (PMID 26124276)
- PPP2R2A protein inhibits the reaction [Camptothecin results in increased positive regulation of cell death], in HEK293 Cells (PMID 25772433)
- PPP2R5C protein promotes the reaction [Camptothecin results in increased positive regulation of cell death], in HEK293 Cells (PMID 25772433)
- PPP2R5E protein inhibits the reaction [Camptothecin results in increased positive regulation of cell death], in HEK293 Cells (PMID 25772433)
- TP53 mRNA inhibits the reaction [Camptothecin results in increased positive regulation of cell death], in HCT116 Cells (PMID 25269479)
- Camptothecin results in decreased positive regulation of cell population proliferation, in HeLa Cells (PMID 27694308)
- PARP1 inhibits the reaction [Camptothecin results in decreased positive regulation of cell population proliferation], in HeLa Cells (PMID 27694308)
- Camptothecin results in decreased positive regulation of G2/M transition of mitotic cell cycle, in MCF-7 Cells (PMID 25446499)
- Camptothecin results in increased positive regulation of NAD+ ADP-ribosyltransferase activity, in HeLa Cells (PMID 27694308)
- [Camptothecin results in increased positive regulation of NAD+ ADP-ribosyltransferase activity] which results in increased abundance of Poly Adenosine Diphosphate Ribose, in HeLa Cells (PMID 27694308)
- Camptothecin results in increased positive regulation of necrotic cell death, in HeLa Cells (PMID 27694308)
- PARP1 protein inhibits the reaction [Camptothecin results in increased positive regulation of necrotic cell death], in HeLa Cells (PMID 27694308)
- Camptothecin results in increased positive regulation of reactive oxygen species biosynthetic process, in MCF-7 Cells (PMID 30720231)
- Diethylhexyl Phthalate inhibits the reaction [Camptothecin results in increased positive regulation of reactive oxygen species biosynthetic process], in MCF-7 Cells (PMID 30720231)
- ESR1 promotes the reaction [Diethylhexyl Phthalate inhibits the reaction [Camptothecin results in increased positive regulation of reactive oxygen species biosynthetic process]], in MCF-7 Cells (PMID 30720231)
- Camptothecin results in increased positive regulation of release of cytochrome c from mitochondria, in Prostate, Cell Line, Tumor (PMID 25592883)
- Camptothecin results in increased protein-DNA complex assembly, in HT29 Cells (PMID 34635930)
- Camptothecin affects protein import into nucleus, in Prostate, Cell Line, Tumor (PMID 30885713)
- [Camptothecin affects protein import into nucleus] which results in increased import of SP1 protein, in Prostate, Cell Line, Tumor (PMID 30885713)
- Camptothecin results in increased protein poly-ADP-ribosylation, in Mouth Mucosa, Cell Line, Tumor (PMID 23376119)
- N-(oxo-5,6-dihydrophenanthridin-2-yl)-N,N-dimethylacetamide hydrochloride inhibits the reaction [Camptothecin results in increased protein poly-ADP-ribosylation], in Mouth Mucosa, Cell Line, Tumor (PMID 23376119)
- Acetylcysteine inhibits the reaction [Camptothecin results in increased reactive oxygen species biosynthetic process], in Prostate, Cell Line, Tumor (PMID 30851366)
- Camptothecin results in increased reactive oxygen species biosynthetic process, in Prostate, Cell Line, Tumor (PMID 30266318, 30851366)
- Glutathione inhibits the reaction [Camptothecin results in increased reactive oxygen species biosynthetic process], in Prostate, Cell Line, Tumor (PMID 30851366)
- MYC protein affects the reaction [Camptothecin results in increased reactive oxygen species biosynthetic process], in Prostate, Cell Line, Tumor (PMID 30266318)
- NFE2L2 protein affects the reaction [Camptothecin results in increased reactive oxygen species biosynthetic process], in Prostate, Cell Line, Tumor (PMID 30851366)
- Camptothecin affects regulation of glycolytic process, in HL-60 Cells (PMID 9727944)
- [Camptothecin affects regulation of glycolytic process] which results in increased abundance of fructose-1,6-diphosphate, in HL-60 Cells (PMID 9727944)
- Niacinamide inhibits the reaction [Camptothecin affects regulation of glycolytic process], in HL-60 Cells (PMID 9727944)
- Niacinamide inhibits the reaction [[Camptothecin affects regulation of glycolytic process] which results in increased abundance of fructose-1,6-diphosphate], in HL-60 Cells (PMID 9727944)
- Bongkrekic Acid inhibits the reaction [Camptothecin results in decreased regulation of mitochondrial membrane potential], in Cervix Uteri, HeLa Cells (PMID 10896673)
- Camptothecin results in decreased regulation of mitochondrial membrane potential, in Cervix Uteri, HeLa Cells (PMID 10896673)
- [Camptothecin affects regulation of phospholipid metabolic process] which results in increased abundance of Cytidine Diphosphate Choline, in HL-60 Cells (PMID 9727944)
- Camptothecin affects regulation of purine nucleotide metabolic process, in HL-60 Cells (PMID 9727944)
- [Camptothecin affects regulation of purine nucleotide metabolic process] which results in decreased abundance of Adenosine Triphosphate, in HL-60 Cells (PMID 9727944)
- [Camptothecin affects regulation of purine nucleotide metabolic process] which results in decreased abundance of NAD, in HL-60 Cells (PMID 9727944)
- Niacinamide inhibits the reaction [Camptothecin affects regulation of purine nucleotide metabolic process], in HL-60 Cells (PMID 9727944)
- Niacinamide inhibits the reaction [[Camptothecin affects regulation of purine nucleotide metabolic process] which results in decreased abundance of Adenosine Triphosphate], in HL-60 Cells (PMID 9727944)
- Niacinamide inhibits the reaction [[Camptothecin affects regulation of purine nucleotide metabolic process] which results in decreased abundance of NAD], in HL-60 Cells (PMID 9727944)
- 3-amino-6-(4-(methylsulfonyl)phenyl)-N-phenylpyrazine-2-carboxamide inhibits the reaction [Camptothecin results in increased replication fork arrest], in HT29 Cells (PMID 25269479)
- Camptothecin results in increased replication fork arrest, in HT29 Cells (PMID 25269479)
- Camptothecin promotes the reaction [FAS protein results in increased response to oxidative stress], in Neuroglia, Cell Line, Tumor (PMID 15958570)
- 2-(4-morpholinyl)-8-phenyl-4H-1-benzopyran-4-one inhibits the reaction [Camptothecin results in increased telomerase activity], in Prostate, Cell Line, Tumor (PMID 30851366)
- Acetylcysteine inhibits the reaction [Camptothecin results in increased telomerase activity], in Prostate, Cell Line, Tumor (PMID 30851366)
- Camptothecin results in increased telomerase activity, in Prostate, Cell Line, Tumor (PMID 30851366)
- Glutathione inhibits the reaction [Camptothecin results in increased telomerase activity], in Prostate, Cell Line, Tumor (PMID 30851366)
- Wortmannin inhibits the reaction [Camptothecin results in increased telomerase activity], in Prostate, Cell Line, Tumor (PMID 30851366)
- Camptothecin results in increased tubulin complex assembly, in Prostate, Cell Line, Tumor (PMID 30885713)
